LINC01600 (Homo sapiens): relations recorded in Comparative Toxicogenomics Database

LINC01600 is affected by Resveratrol [PMID 23557933]; atrazine [PMID 22378314]; benzo[a]pyrene [PMID 27901495]; valproic acid [PMID 29154799].